Lactate-driven lactylation modification network in tumors
Lactylation as a cross-regulatory node in tumor metabolism and epigenetics: insights and therapeutic implications. Zhuangwei Lv, et al. Front Immunol. 2025;16(NA). PMC12507567, F1

The lactate-driven lactylation modification network in tumors. EGFR activation triggers the ERK pathway, which phosphorylates ACSS2, promoting its nuclear translocation and complex formation with KAT2A. This complex converts lactate into lactyl groups to modify both histones and non-histone proteins. This process activates pro-tumorigenic genes, enhances DNA repair and immunosuppressive pathways, thereby mediating chemoresistance and immune evasion. Conversely, delactylases exert anti-tumor effects by removing these modifications, suppressing glycolysis and oncogenic signaling

Text mining of the figure suggests these Homo sapiens genes: ACSS2, LDHA, PTBP1, PFKFB4, EGFR, MRE11, SIRT3
